phosphorus chloride
Bos taurus, Comparative Toxicogenomics Database, MeSH C043693

Phosphorus chloride results in decreased activity of protein:
- ACHE (PMID 12641435)
